MNXR102126: O antigen polymerase 4 periplasm

Reaction: Undecaprenyl-diphosphate-galactose-rhamnose-mannose-abequose + Undecaprenyl-diphosphate-O-antigene-4x = undecaprenyl diphosphate + Undecaprenyl-diphosphate-O-antigene-5x
Not balanced or not checked.

The same reaction in each source database:
- BiGG OAP4pp (O antigen polymerase 4 periplasm): H+ + Undecaprenyl diphosphate + Undecaprenyl-diphosphate-O-antigene-5x = Undecaprenyl-diphosphate-galactose-rhamnose-mannose-abequose + Undecaprenyl-diphosphate-O-antigene-4x
